Reaction: ATP + Zidovudine <-> ADP + 3'-Azido-3'-deoxythymidine 5'-phosphate (SABIO-RK)
MetaNetX Reaction: MNXR133709

Homo sapiens: thymidine kinase (EC 2.7.1.21), TK1 (P04183). Source: Activity profiles of deoxynucleoside kinases and 5`-nucleotidases in cultured adipocytes and myoblastic cells: insights into mitochondrial toxicity of nucleoside analogs (PMID 15748706).
  - ATP + Zidovudine => ADP + 3'-Azido-3'-deoxythymidine 5'-phosphate; tissue CEM cell; concentration(Zidovudine) 2.2e-05 M, specific enz. activity 3.483e-09 ± 7.15e-10 mol s^-1 g^-1, concentration(ATP) 0.005 M
Human herpesvirus 1: thymidine kinase (EC 2.7.1.21), TK (Q9QNF7). Source: Substrate diversity of herpes simplex virus thymidine kinase. Impact Of the kinematics of the enzyme (PMID 10542226).
  - ATP + Zidovudine => 3'-Azido-3'-deoxythymidine 5'-phosphate + ADP; concentration(ATP) 0.005 M, Km(3'-Azido-3'-deoxythymidine) 1.7e-05 ± 1.23e-06 M, kcat 0.032 ± 0.004 s^-1
  - Zidovudine + ATP => ADP + 3'-Azido-3'-deoxythymidine 5'-phosphate; rate law Michaelis-Menten; recombinant; pH 7.2; concentration(ATP) 0.005 M, kcat 0.056 ± 0.013 s^-1, Km(Zidovudine) 5.2e-06 ± 1.7e-06 M
Mus musculus: thymidine kinase (EC 2.7.1.21), Tk1 (P04184). Source: Activity profiles of deoxynucleoside kinases and 5`-nucleotidases in cultured adipocytes and myoblastic cells: insights into mitochondrial toxicity of nucleoside analogs (PMID 15748706).
  - Zidovudine + ATP => 3'-Azido-3'-deoxythymidine 5'-phosphate + ADP; tissue 3T3-L1 cell; specific enz. activity 4.153e-09 ± 6.567e-10 mol s^-1 g^-1, concentration(ATP) 0.005 M, concentration(Zidovudine) 2.2e-05 M
  - Zidovudine + ATP => 3'-Azido-3'-deoxythymidine 5'-phosphate + ADP; tissue 3T3-L1 cell; concentration(Zidovudine) 2.2e-05 M, specific enz. activity 9e-11 ± 6.667e-12 mol s^-1 g^-1, concentration(ATP) 0.005 M
Rattus norvegicus: thymidine kinase (EC 2.7.1.21), Tk1 (P27158). Source: Activity profiles of deoxynucleoside kinases and 5`-nucleotidases in cultured adipocytes and myoblastic cells: insights into mitochondrial toxicity of nucleoside analogs (PMID 15748706).
  - ATP + Zidovudine => 3'-Azido-3'-deoxythymidine 5'-phosphate + ADP; tissue myoblast cell line; specific enz. activity 1.19e-09 ± 1.3e-10 mol s^-1 g^-1, concentration(ATP) 0.005 M, concentration(Zidovudine) 2.2e-05 M
  - ATP + Zidovudine => ADP + 3'-Azido-3'-deoxythymidine 5'-phosphate; tissue myoblast cell line; specific enz. activity 3e-11 ± 5e-12 mol s^-1 g^-1, concentration(ATP) 0.005 M, concentration(Zidovudine) 2.2e-05 M
Staphylococcus aureus: thymidine kinase (EC 2.7.1.21), tdk (Q0H0G9). Source: Deoxyribonucleoside kinases activate nucleoside antibiotics in severely pathogenic bacteria (PMID 17526755).
  - ATP + Zidovudine => ADP + 3'-Azido-3'-deoxythymidine 5'-phosphate; rate law Michaelis-Menten; recombinant; pH 8; kcat 1.48 s^-1, Km(Zidovudine) 1.16e-05 M, Vmax 6.667e-05 mol s^-1 g^-1, concentration(Zidovudine) 0 to 0.0001 M, concentration(ATP) 0.0025 M, kcat/Km(Zidovudine) 1.29e+05 M^-1 s^-1
  - Zidovudine + ATP => 3'-Azido-3'-deoxythymidine 5'-phosphate + ADP; rate law Substrate inhibition; recombinant; pH 8; concentration(ATP) 0.0025 M, Km(Zidovudine) 1.16e-05 M, kcat/Km(Zidovudine) 1.29e+05 M^-1 s^-1, Vmax 6.667e-05 katal g^-1, kcat 1.48 s^-1, Ki(Zidovudine) 0.000944 M, concentration(Zidovudine) 0.0001 M